PDX1 (pancreatic and duodenal homeobox 1)
Homo sapiens, CollecTRI

Content: signed transcription factor to target gene interactions collected from curated and text-mined resources

Activated targets (26):
- ABCC8 (ATP binding cassette subfamily C member 8): ExTRI, GEREDB; PMID 20418895, 7937976
- ADA (adenosine deaminase): DoRothEA-A; PMID 15677472
- AFP (alpha fetoprotein): GEREDB; PMID 17705277
- CCNA2 (cyclin A2): GEREDB; PMID 18544709
- CELA1 (chymotrypsin like elastase 1): TFactS
- CLU (clusterin): GEREDB; PMID 17512083
- GCG (glucagon): ExTRI, GEREDB, NTNU curated; PMID 10440129, 12193567, 12716747, 12783165, 14550306, 17263687, 19245309, 19785038, 20531294, 21824254, 23331010, 23434589 and 1 more
- GCK (glucokinase): DoRothEA-A, ExTRI, HTRI, SIGNOR, TFactS, TRRUST; PMID 11825903, 12426319, 24157940, 8866550, 9453241
- GLP1R (glucagon like peptide 1 receptor): ExTRI, GEREDB; PMID 15289647, 15756539, 17149590
- HBEGF (heparin binding EGF like growth factor): ExTRI, NTNU curated; PMID 9360990
- IAPP (islet amyloid polypeptide): ExTRI, TFactS; PMID 10748090, 12426319, 21251764, 23796517, 8573083, 9115263, 9230347, 9637677
- INS (insulin): DoRothEA-A, ExTRI, NTNU curated, Pavlidis2021, SIGNOR, TFactS, TRRUST; PMID 10331405, 10385428, 10393088, 10426567, 10440129, 10485916, 10545530, 10545531, 10567373, 10585868, 10629047, 10636926 and 121 more
- KCNJ11 (potassium inwardly rectifying channel subfamily J member 11): ExTRI, GEREDB; PMID 15047618, 15528203
- MAFA (MAF bZIP transcription factor A): ExTRI, GEREDB; PMID 15664999, 16461554, 17259388, 17510498, 21081123, 9604866
- NEUROD1 (neuronal differentiation 1): ExTRI, GEREDB; PMID 17510498, 19245309
- NEUROG3 (neurogenin 3): ExTRI, GEREDB; PMID 15047618, 19487809, 22820919
- NKX6-1 (NK6 homeobox 1): ExTRI, GEREDB, SIGNOR; PMID 11309388, 16297379, 23382704
- PAX6 (paired box 6): GEREDB; PMID 12783165, 15047618, 15110714
- PCSK1 (proprotein convertase subtilisin/kexin type 1): ExTRI, GEREDB; PMID 10802714, 17149590
- PDX1 (pancreatic and duodenal homeobox 1): ExTRI, HTRI, TFactS; PMID 10499550, 10537169, 11181516, 11457885, 11590182, 12525833, 12684063, 15121856, 16630561, 17150967, 17259388, 17403901 and 14 more
- SETD7 (SET domain containing 7, histone lysine methyltransferase): ExTRI, GEREDB; PMID 21099283
- SLC2A2 (solute carrier family 2 member 2): ExTRI, NTNU curated, SIGNOR, TFactS; PMID 11309388, 17149590, 19651901, 22403172, 23153982, 8923459, 9453241, 9637677
- SREBF1 (sterol regulatory element binding transcription factor 1): ExTRI, NTNU curated; PMID 14748724
- SSTR1 (somatostatin receptor 1): GEREDB; PMID 9558732
- ST18 (ST18 C2H2C-type zinc finger transcription factor): Pavlidis2021; PMID 23236509
- TFAM (transcription factor A, mitochondrial): ExTRI, GEREDB; PMID 19656489

Repressed targets (5):
- SI (sucrase-isomaltase): ExTRI, GEREDB, NTNU curated; PMID 9679043
- CEBPB (CCAAT enhancer binding protein beta): ExTRI, GEREDB; PMID 17705277
- MYC (MYC proto-oncogene, bHLH transcription factor): ExTRI, GEREDB; PMID 11687580, 17317781
- VEGFA (vascular endothelial growth factor A): GEREDB; PMID 19696098
- CTNNB1 (catenin beta 1): GEREDB; PMID 17317781

Targets with no sign in the literature, counted as activated by default (56):
- ACAT1 (acetyl-CoA acetyltransferase 1): ExTRI; PMID 19855005
- AGXT (alanine--glyoxylate aminotransferase): ExTRI; PMID 11272196
- AXIN1 (axin 1): ExTRI; PMID 21821004
- CDK5 (cyclin dependent kinase 5): ExTRI; PMID 16887799
- CDKN1B (cyclin dependent kinase inhibitor 1B): ExTRI; PMID 24705209
- CHGB (chromogranin B): ExTRI; PMID 21257751
- CHKA (choline kinase alpha): ExTRI; PMID 10331405
- CPE (carboxypeptidase E): ExTRI, NTNU curated; PMID 24843127
- CSNK2A1 (casein kinase 2 alpha 1): ExTRI; PMID 20339896
- CSNK2A2 (casein kinase 2 alpha 2): ExTRI; PMID 24126110
- DMPK (DM1 protein kinase): ExTRI; PMID 19855005
- DNER (delta/notch like EGF repeat containing): ExTRI; PMID 21947380
- FABP1 (fatty acid binding protein 1): ExTRI; PMID 22640736
- FFAR1 (free fatty acid receptor 1): ExTRI, GEREDB; PMID 18519800, 22308370
- FGFR1 (fibroblast growth factor receptor 1): ExTRI, GEREDB; PMID 11130726, 21779870
- FOXA2 (forkhead box A2): ExTRI; PMID 16644672, 17510498
- G6PC2 (glucose-6-phosphatase catalytic subunit 2): ExTRI, Pavlidis2021; PMID 15180990, 18753309
- GFAP (glial fibrillary acidic protein): ExTRI; PMID 10433248
- GIP (gastric inhibitory polypeptide): ExTRI; PMID 15486225, 18593849
- GK (glycerol kinase): ExTRI; PMID 8866550
- GLB1 (galactosidase beta 1): ExTRI; PMID 15107297
- GSR (glutathione-disulfide reductase): ExTRI; PMID 23737644
- HES1 (hes family bHLH transcription factor 1): ExTRI; PMID 11549279
- HIPK2 (homeodomain interacting protein kinase 2): ExTRI; PMID 18772243
- HOXA4 (homeobox A4): ExTRI; PMID 9679043
- HP (haptoglobin): ExTRI; PMID 21335550
- IL1B (interleukin 1 beta): ExTRI; PMID 17330137
- INS-IGF2 (INS-IGF2 readthrough): ExTRI; PMID 15862113, 21395400, 22150363, 7575438
- INSR (insulin receptor): ExTRI; PMID 24843127
- KRT19 (keratin 19): ExTRI; PMID 17056599, 20531294, 20808819
- MAPK1 (mitogen-activated protein kinase 1): ExTRI; PMID 23331010
- MTOR (mechanistic target of rapamycin kinase): ExTRI; PMID 15885879
- MXD1 (MAX dimerization protein 1): ExTRI; PMID 12684063
- NLRP2 (NLR family pyrin domain containing 2): ExTRI; PMID 16522740
- NOTCH1 (notch receptor 1): ExTRI; PMID 24705209
- NPFF (neuropeptide FF-amide peptide precursor): ExTRI, GEREDB; PMID 16515822
- NR5A2 (nuclear receptor subfamily 5 group A member 2): ExTRI; PMID 12972592
- OGA (O-GlcNAcase): ExTRI; PMID 21779870
- OGT (O-linked N-acetylglucosamine (GlcNAc) transferase): ExTRI; PMID 22308370
- PC (pyruvate carboxylase): ExTRI; PMID 17149590, 17408383
- PCIF1 (phosphorylated CTD interacting factor 1): ExTRI; PMID 15121856, 20811152
- PIK3C3 (phosphatidylinositol 3-kinase catalytic subunit type 3): ExTRI; PMID 10440129, 10585868
- PKD1 (polycystin 1, transient receptor potential channel interacting): ExTRI; PMID 22403172
- PRKCG (protein kinase C gamma): ExTRI; PMID 10426567
- PSMA5 (proteasome 20S subunit alpha 5): ExTRI; PMID 10426567
- RB1 (RB transcriptional corepressor 1): ExTRI; PMID 21399612
- REG3A (regenerating family member 3 alpha): ExTRI, NTNU curated; PMID 16522740, 18192873, 19770784
- RIPK1 (receptor interacting serine/threonine kinase 1): ExTRI; PMID 15706433
- S100G (S100 calcium binding protein G): ExTRI; PMID 10417310
- SLC30A8 (solute carrier family 30 member 8): ExTRI; PMID 20942803
- SST (somatostatin): ExTRI; PMID 10751390, 10847584, 14550306, 22669743, 25009500, 7505393, 7575438, 7907546, 8770920, 9453241, 9933599
- SSTR5 (somatostatin receptor 5): ExTRI; PMID 22669743, 25009500
- SYT1 (synaptotagmin 1): GEREDB; PMID 15144884
- TBX15 (T-box transcription factor 15): ExTRI; PMID 20962579
- TKT (transketolase): ExTRI; PMID 15706433
- UCP2 (uncoupling protein 2): ExTRI; PMID 21843373
